Organism: Mus musculus

Receptors in cell-cell communication lists:
1. Igf2r (Cation-independent mannose-6-phosphate receptor): listed by Baccin 2020, Cain 2020, ConnectomeDB2025, NicheNet v1, OmniPath ligrecextra; inferred from the human pair; stimulation; secreted ligand; curators' verdict: correct; PMID 11081635
2. Chrm3 (Muscarinic acetylcholine receptor M3): listed by Baccin 2020, Cain 2020, ConnectomeDB2025, OmniPath ligrecextra; inferred from the human pair; other ligand; curators' verdict: not expressed; PMID 11665980
3. Pgrmc1 (Membrane-associated progesterone receptor component 1): listed by Cain 2020, OmniPath ligrecextra
4. Fgfr1 (Fibroblast growth factor receptor 1): listed by NicheNet v1; predicted
5. Notch1 (Neurogenic locus notch homolog protein 1): listed by NicheNet v1; predicted
6. Notch2 (Neurogenic locus notch homolog protein 2): listed by NicheNet v1; predicted
7. Notch3 (Neurogenic locus notch homolog protein 3): listed by NicheNet v1; predicted

Ligand: Gzmb
Protein name: Granzyme B(G,H)